WIP, YAP/TAZ and Actin Connections Orchestrate Development and Transformation in the Central Nervous System
WIP, YAP/TAZ and Actin Connections Orchestrate Development and Transformation in the Central Nervous System. Inés M. Antón, et al. Front Cell Dev Biol. 2021;9:673986. PMC8237755, F2

WIP controls neurite initiation and extension in primary neurons. The scheme represents some of the signaling involved in the contribution of WIP in neurite extension. The WIP knockdown increased neurite protrusion and elongation in a neuronal model in which the high level of insulin is the main growth factor. WIP not only has a cytoskeleton dependent role, but also governs signaling through mTORC1- and Abl family kinases-dependent modulation of the S6K pathway, which controls neuritic extension and branching.

Possible Homo sapiens genes, matched automatically to the figure's text: EIF4B, RICTOR, IRS1, IGF1, SRC
